Organism: Gluconacetobacter diazotrophicus (strain ATCC 49037 / DSM 5601 / CCUG 37298 / CIP 103539 / LMG 7603 / PAl5)

Sub-pathway: N-acetyl-alpha-D-glucosamine 1-phosphate from alpha-D-glucosamine 6-phosphate (route II)
Step 2 of 2: Bifunctional protein GlmU, gene glmU (GDI1777), UniProt A9HI46, EC 2.7.7.23, 2.3.1.157
  alpha-D-glucosamine 1-phosphate + acetyl-CoA = N-acetyl-alpha-D-glucosamine 1-phosphate + CoA + H(+) [RHEA:13725]
  N-acetyl-alpha-D-glucosamine 1-phosphate + UTP + H(+) = UDP-N-acetyl-alpha-D-glucosamine + diphosphate [RHEA:13509]
  Cofactors: Mg(2+)
  Location: Cytoplasm
  Evidence for the pathway: by sequence model

Sub-pathway: UDP-N-acetyl-alpha-D-glucosamine from N-acetyl-alpha-D-glucosamine 1-phosphate
Step 1 of 1: Bifunctional protein GlmU, gene glmU (GDI1777), UniProt A9HI46, EC 2.7.7.23, 2.3.1.157
  alpha-D-glucosamine 1-phosphate + acetyl-CoA = N-acetyl-alpha-D-glucosamine 1-phosphate + CoA + H(+) [RHEA:13725]
  N-acetyl-alpha-D-glucosamine 1-phosphate + UTP + H(+) = UDP-N-acetyl-alpha-D-glucosamine + diphosphate [RHEA:13509]
  Cofactors: Mg(2+)
  Location: Cytoplasm
  Function: Catalyzes the last two sequential reactions in the de novo biosynthetic pathway for UDP-N-acetylglucosamine (UDP-GlcNAc). The C-terminal domain catalyzes the transfer of acetyl group from acetyl coenzyme A to glucosamine-1-phosphate (GlcN-1-P) to produce N-acetylglucosamine-1-phosphate (GlcNAc-1-P), which is converted into UDP-GlcNAc by the transfer of uridine 5-monophosphate (from uridine 5-triphosphate), a reaction catalyzed by the N-terminal domain.
  Evidence for the pathway: by sequence model

Pathway: UDP-N-acetyl-alpha-D-glucosamine biosynthesis (nucleotide-sugar biosynthesis) in Gluconacetobacter diazotrophicus (strain ATCC 49037 / DSM 5601 / CCUG 37298 / CIP 103539 / LMG 7603 / PAl5).
